KIAA1244: innate immunity interactions
Curated in InnateDB. Organism: Homo sapiens.

RNF2 interacts with KIAA1244 (physical association). anti bait coimmunoprecipitation, epithelial cell, prostate gland, PMID 24457600; affinity chromatography technology, PMID 24457600